Causal activity model. Organism: Mus musculus.

1. activity of Abcc1 [mutant phenotype: PMID 26822305]
   is causally upstream of or within step 2 (fibroblast apoptotic process) [mutant phenotype: PMID 26822305]
2. fibroblast apoptotic process
   occurs in: fibroblast of cardiac tissue [PMID 26822305]
3. activity of Abcc1 [mutant phenotype: PMID 26822305]
   is causally upstream of or within step 4 (apoptotic process) [mutant phenotype: PMID 26822305]
4. apoptotic process
   occurs in: fetal cardiomyocyte [PMID 26822305]
5. activity of Abcc1 [mutant phenotype: PMID 26822305]
   is causally upstream of or within step 6 (DNA damage response) [mutant phenotype: PMID 26822305]
6. DNA damage response
   occurs in: fibroblast of cardiac tissue [PMID 26822305]
7. activity of Abcc1 [mutant phenotype: PMID 26822305]
   is causally upstream of or within step 8 (DNA damage response) [mutant phenotype: PMID 26822305]
8. DNA damage response
   occurs in: fetal cardiomyocyte [PMID 26822305]
9. activity of Abcc1 [mutant phenotype: PMID 26822305]
   is causally upstream of or within gene expression [mutant phenotype: PMID 26822305]
10. activity of Abcc1 [mutant phenotype: PMID 26822305]
   is causally upstream of or within step 11 (gene expression) [mutant phenotype: PMID 26822305]
11. gene expression
   part of: response to xenobiotic stimulus [PMID 26822305]
12. activity of Abcc1 [mutant phenotype: PMID 26822305]
   is causally upstream of or within response to oxidative stress [mutant phenotype: PMID 26822305]

Gene products: Abcc1

Model: Abcc1 mouse PMID:26822305